Compound: Unsaturated alcohol
KEGG compound C02893

Properties
Formula: C6H12O
Exact mass: 100.0888
Mol weight: 100.1589

Cross-references
PubChem: 5822
ChEBI: 9878
NIKKAJI: J2.743.668D
